# Istamycin B1
KEGG compound C17992

Properties
  Formula: C18H35N5O6
  Exact mass: 417.2587
  Mol weight: 417.5004

Cross-references
  PubChem: 96024212
  ChEBI: 81443
  NIKKAJI: J122.676B
